Kinetic measurements of one enzymatic reaction
Escherichia coli: 3-deoxy-manno-octulosonate cytidylyltransferase (EC 2.7.7.38), kdsB (P04951). Source: A simple assay for 3-deoxy-d-manno-octulosonate cytidylyltransferase and its use as a pathway screen (PMID 21669179).
  forward direction; rate law Michaelis-Menten; recombinant; pH 9.3, 37 °C; concentration(CTP) 0.003 M, concentration(3-Deoxy-D-manno-octulosonate) 0 to 0.0025 M, Km(3-Deoxy-D-manno-octulosonate) 0.00028 ± 2e-05 M, kcat 12.5 ± 0.4 s^-1
  forward direction; rate law Michaelis-Menten; recombinant; pH 9.3, 37 °C; concentration(CTP) 0 to 0.0025 M, Km(CTP) 0.00033 ± 0.0004 M, concentration(3-Deoxy-D-manno-octulosonate) 0.003 M, kcat 12.5 ± 0.4 s^-1
  forward direction; rate law Michaelis-Menten; recombinant; pH 10, 37 °C; concentration(3-Deoxy-D-manno-octulosonate) 0 to 0.0025 M, kcat 21.9 ± 0.3 s^-1, concentration(CTP) 0.003 M, Km(3-Deoxy-D-manno-octulosonate) 0.00052 ± 2e-05 M
  forward direction; rate law Michaelis-Menten; recombinant; pH 10, 37 °C; concentration(CTP) 0 to 0.0025 M, concentration(3-Deoxy-D-manno-octulosonate) 0.003 M, Km(CTP) 0.00059 ± 3e-05 M, kcat 21.9 ± 0.3 s^-1
  forward direction; inhibited by Ethylenediaminetetraacetic acid

Reaction: CTP + 3-Deoxy-D-manno-octulosonate <-> Diphosphate + CMP-3-deoxy-D-manno-octulosonate (SABIO-RK)